AT1G43800, acyl-[acyl-carrier-protein] desaturase 6 (Arabidopsis thaliana)
============================================================

Lipid-related gene in the LIPID MAPS Proteome Database (LMP009772). Gene ID 840977. UniProt Q84VY3.

Synonyms: F28H19.7; F28H19_7
Alternate names: acyl-[acyl-carrier-protein] desaturase 6
EC Number: 1.14.19.2
Catalytic Activity: Stearoyl-[acyl-carrier-protein] + reduced acceptor + O(2) = oleoyl-[acyl-carrier-protein] + acceptor + 2 H(2)O.
Cofactor: Name=Fe cation; Xref=ChEBI:CHEBI:24875; Evidence={ECO:0000250}; Note=Binds 2 iron ions per subunit. {ECO:0000250};
Function: Converts stearoyl-ACP to oleoyl-ACP by introduction of a cis double bond between carbons Delta(9) and Delta(10) of the acyl chain. {ECO:0000250}.
Pathway: Lipid metabolism; fatty acid metabolism.
Similarity: Belongs to the fatty acid desaturase family. {ECO:0000305}.
Subcellular Location: Plastid, chloroplast {ECO:0000305}.
Subunit: Homodimer. {ECO:0000250}.
KEGG pathways: Biosynthesis of unsaturated fatty acids; Fatty acid biosynthesis; Fatty acid metabolism
BioCyc pathways: oleate biosynthesis I (plants)
GO function: acyl-[acyl-carrier-protein] desaturase activity (IEA); metal ion binding (IEA)
GO process: fatty acid biosynthetic process (IEA)
GO component: chloroplast (IEA); membrane (IDA)
Domains: Fatty acid desaturase, type 2; Ferritin-like superfamily; Ribonucleotide reductase-related; Stearoyl-ACP desaturase, conserved site